Pathway figure: Calcium and ERK signaling networks for injury sensing and repair
Paper: Intracellular signaling dynamics and their role in coordinating tissue repair. Samuel J. Ghilardi, et al. Wiley Interdiscip Rev Syst Biol Med. 2020 May-Jun;12(3):e1479. PMC7187325, F3

Caption: Calcium and ERK signaling networks for injury sensing and repair. Calcium and ERK can be activated by several different tissue injury signals, and can in turn activate several different tissue repair pathways. Cytosolic calcium can either come from extracellular influx via stretch activated channels, or from endoplasmic reticulum efflux. Calcium can then control several different cellular behaviors, including motility, contraction, and gene transcription. ERK can be activated by various receptor tyrosine kinases and can in turn control cellular contraction, motility, and gene transcription. One of the challenges in studying calcium and ERK signaling during injury is understanding which pathways are being activated at a given time by a given molecule, given the diverse and overlapping pathways containing calcium and ERK. Each pathway is referenced throughout the text. ERK, extracellular signal‐regulated kinase
